Tetrahydrofolate interconversion in Anaeromyxobacter dehalogenans (strain 2CP-C)

Class: One-carbon metabolism

Member: Bifunctional protein FolD, gene folD (Adeh_1247), UniProt Q2IQE1, EC 1.5.1.5, 3.5.4.9
  (6R)-5,10-methylene-5,6,7,8-tetrahydrofolate + NADP(+) = (6R)-5,10-methenyltetrahydrofolate + NADPH [RHEA:22812]
  (6R)-5,10-methenyltetrahydrofolate + H2O = (6R)-10-formyltetrahydrofolate + H(+) [RHEA:23700]
  Function: Catalyzes the oxidation of 5,10-methylenetetrahydrofolate to 5,10-methenyltetrahydrofolate and then the hydrolysis of 5,10-methenyltetrahydrofolate to 10-formyltetrahydrofolate.
  Evidence for the pathway: by sequence model
Member: Serine hydroxymethyltransferase, gene glyA (Adeh_2744), UniProt Q2ILI1, EC 2.1.2.1
  (6R)-5,10-methylene-5,6,7,8-tetrahydrofolate + glycine + H2O = (6S)-5,6,7,8-tetrahydrofolate + L-serine [RHEA:15481]
  Cofactors: pyridoxal 5'-phosphate
  Location: Cytoplasm
  Evidence for the pathway: by sequence model
